The Mannosyl Transferase (MptB) Family (TC 9.B.225)

Transporter Classification Database family. Class 9: Incompletely Characterized Transport Systems; subclass 9.B: Putative transport proteins. Superfamily: Glycosyl/Acyl Transferase (GAT) Superfamily. 9 transport systems.

9.B.225.1.1  Estabilshed α-1,6 mannosyltransferase B, MptB of 602 aas and 11 TMSs. Involved in the initiation of core alpha-(1,6) mannan biosynthesis of lipomannan (LM-A) and multi-mannosylated polymer (LM-B), extending triacylatedphosphatidyl-myo-inositol dimannoside (Ac1PIM2) and mannosylated glycolipid, 1,2-di-O-C16/C18:1-(alpha-D-mannopyranosyl)-(1->4)-(alpha-D-glucopyranosyluronic acid)-(1->3)-glycerol (Man1GlcAGroAc2), respectively. Catalyzes the addition of alpha-(1->6)-mannosyl residues (Rainczuk et al. 2012).
Example: MptB of Corynebacterium glutamicum
Protein: mptB (Q8NQ73) - Alpha-(1->6)-mannopyranosyltransferase B - Corynebacterium glutamicum (strain ATCC 13032 / DSM 20300 / JCM 1318 / BCRC 11384 / CCUG 27702 / LMG 3730 / NBRC 12168 / NCIMB 10025 / NRRL B-2784 / 534) - 11 TMS - Membrane / Multi-pass membrane protein

9.B.225.1.2  Uncharacterized DUF2029 domain protein of 521 aas and 11 TMSs.
Example: UP of Nakamurella lactea
Protein: WP_051265119 - WP_051265119.1 DUF2029 domain-containing protein - Nakamurella lactea - 11 TMS

9.B.225.1.3  Uncharacterized putative α-1,6 mannosyltransferase of 541 aas and 12 TMSs.
Example: UP of Kibdelosporangium aridum
Protein: SMC70286 - SMC70286.1 alpha-1,6-mannosyltransferase - Kibdelosporangium aridum - 10 TMS

9.B.225.1.4  Uncharacterized DUF2029 domain protein of 475 aas and 11 TMSs.
Example: UP of Solirubrobacter soli
Protein: WP_084286127 - WP_084286127.1 DUF2029 domain-containing protein - Solirubrobacter soli - 11 TMS

9.B.225.1.5  Uncharacterized putative mannosyltransferase of 453 aas and 12 TMSs.
Example: UP of Kriegella aquimaris
Protein: WP_089886863.1 - mannosyltransferase - Kriegella aquimaris - 12 TMS

9.B.225.1.6  Uncharacterized protein of 551 aas and 16 TMSs
Example: UP of Thermogemmatispora carboxidivorans
Protein: WP_052889986.1 - hypothetical protein - Thermogemmatispora carboxidivorans - 16 TMS

9.B.225.1.7  The uncharacterized DUF2029 domain-containing protein of 438 aas and 11 TMSs.
Example: UP of Lishizhenia tianjinensis
Protein: WP_090249803.1 - DUF2029 domain-containing protein - Lishizhenia tianjinensis - 11 TMS

9.B.225.1.8  Uncharacterized protein of 424 aas and 10 TMSs
Example: UP of Indibacter alkaliphilus
Protein: WP_051394874.1 - carotene biosynthesis protein - Indibacter alkaliphilus - 9 TMS

9.B.225.2.1  Uncharacterized protein of 457 aas and 9 putative TMSs. Distantly related to 8.A.95. May be a 4-amino-4-deoxy-L-arabinose transferase or related glycosyltransferase of the PMT family.
Example: UP of Aeromonas salmonicida
Protein: A4SKX1 - Uncharacterized protein - Aeromonas salmonicida (strain A449) - 9 TMS